MetaCyc pathway class: Glycine Betaine Degradation

ModelSEED biochemistry holds 10 reactions in this class.

Broader classes: Amine and Polyamine Degradation; Degradation/Utilization/Assimilation

Narrower classes: L-serine Degradation

Pathways whose reactions all fall in this class (4):
- glycine betaine degradation I (9 reactions)
- glycine betaine degradation II (mammalian) (6 reactions)
- glycine biosynthesis I (2 reactions)
- L-serine degradation (3 reactions)